Pathway figure: WRKYs are modulated by post-translational modifications in response to diverse signals
Paper: WRKYs as regulatory hubs of secondary metabolic networks: Diverse inducers and distinct responses. Yuanyuan Li, et al. Plant Commun. 2025 Sep 08;6(9). PMC12447434, F6
Automatic matches of the figure's words to Homo sapiens gene names (unchecked): BAK1, MKS1

Caption: WRKYs are modulated by post-translational modifications in response to diverse signals.(A) WRKY33 is induced by various biotic stress signals and modified through phosphorylation (red “P”) and SUMOylation (yellow “S”). WRKY33 is phosphorylated and SUMOylated by different MAPK cascades and their associated SUMOylation modules, either promoting the expression of defense-related genes such as PAD3 (camalexin biosynthesis) or inhibiting anthocyanin biosynthesis genes such as DFR.(B) WRKYs are induced by different signals and undergo three types of ubiquitination (dark yellow circles labeled “U”) to regulate specific secondary metabolic pathways. (1) MdWRKY40 is ubiquitinated and subsequently interacts with MYB TFs to promote anthocyanin biosynthesis. (2) Ubiquitin-mediated degradation of VvWRKY24 reduces its binding affinity to the promoters of proanthocyanidin biosynthesis genes, resulting in decreased proanthocyanidin accumulation. (3) SlWRKY71 interacts with an E3 ubiquitin ligase, leading to its degradation, thereby reducing its inhibitory effect on lycopene biosynthesis. WRKYs are depicted as gray ovals, interacting with MAPK proteins (rectangular boxes) and other signaling molecules (ovals). Arrows indicate activation, while black lines ending in bars indicate repression
